Benactyzine
Homo sapiens, Comparative Toxicogenomics Database, MeSH D001535

Benactyzine results in decreased activity of protein:
- KCNH2 (PMID 28551711)
